EC 3.2.1.73: licheninase (BRENDA) (part 2 of 15)
Reaction: beta-D-glucopyranosyl-(1-3)-beta-D-glucopyranosyl-(1-3)-beta-D-glucopyranosyl-(1-4)-beta-D-glucopyranosyl-(1-3)-beta-D-glucopyranose + 4 H2O = 5 beta-D-glucopyranose

Protein (continued):
- Fisuc_2961 (P17989); Fibrobacter succinogenes, Fibrobacter succinogenes S85 [Liu 2007, Tsai 2008a, Lin 2009, Huang 2012, Tsai 2011, Chen 2010, Goldenkova-Pavlova 2018]
- G0YW23; Bacillus subtilis SU40 [Goldenkova-Pavlova 2018]
- G0YW23 (gene SU40-glu); Bacillus subtilis, Bacillus subtilis SU40 [Masilamani 2013]
- glu-1 (Q1EMA6) (cultivar Musketeer); Secale cereale [Yaish 2006]
- H9BZ70; Rhizomucor miehei, Rhizomucor miehei CAU432 [Yang 2015, Chaari 2019]
- H9BZ70 (gene RmLic16A); Rhizomucor miehei, Rhizomucor miehei CAU432 [Tang 2012]
- I1W007; Bacillus sp. SJ-10 [Cho 2018, Lee 2017b, Goldenkova-Pavlova 2018]
- I1W007 (gene bg1314); Bacillus sp. (in: Bacteria), Bacillus sp. (in: Bacteria) SJ-10 [Kim 2013]
- I3W8N0, I3W8N1, I3W8N2, I3W8N3 (I3W8N0: BglM2; isolated from the feces of water buffalo, gene bglM2; I3W8N1: BglA51; isolated from the feces of water buffalo, gene bglA51; I3W8N2: BglA13; isolated from the feces of water buffalo, gene bglA13; I3W8N3: BglA16; isolated from the feces of water buffalo, gene bglA16); Neocallimastix patriciarum, Neocallimastix patriciarum J11 [Hung 2012]
- K7XFI7; Bacillus altitudinis, Bacillus altitudinis YC-9 [Mao 2016a, Mao 2016b]
- K7XFI7 (isolated from spring silt); Bacillus altitudinis, Bacillus altitudinis YC-9 [Mao 2013]
- lamA (G0L5X4) (gene Zobellia_2431); Zobellia galactanivorans, Zobellia galactanivorans DSM 12802 [Labourel 2014]
- licB (A3DBX3); Acetivibrio thermocellus, Acetivibrio thermocellus DSM 1237 [Zhang 2014, Chen 2015]
- licB (A3DBX3) (i.e. Ruminiclostridium thermocellum); Acetivibrio thermocellus ATCC 27405, Acetivibrio thermocellus DSM 1237, Acetivibrio thermocellus NBRC 103400, Acetivibrio thermocellus NCIMB 10682, Acetivibrio thermocellus NRRL B-4536, Acetivibrio thermocellus VPI 7372 [Goldenkova-Pavlova 2018]
- licB (Q84C00); Acetivibrio thermocellus [Sun 2011]
- licB (Q84C00) (i.e. Ruminiclostridium thermocellum); Acetivibrio thermocellus F7 [Goldenkova-Pavlova 2018]
- licB (Q84C00), licB (A3DBX3) (licB (Q84C00): i.e. Ruminiclostridium thermocellum; licB (A3DBX3): i.e. Ruminiclostridium thermocellum); Acetivibrio thermocellus [Goldenkova-Pavlova 2018]
- P12257; Hordeum vulgare [Han 2017]
- plicA (M9XGK2) (gene plicA); Paenibacillus sp., Paenibacillus sp. S09 [Cheng 2014b]
- Q45648; Bacillus sp. N137 [Goldenkova-Pavlova 2018]
- Q5UAW3 (OsEGL1; cv. Yukihikari, gene OsEGL1); Oryza sativa Japonica Group [Akiyama 2009]
- Q6YAT3; Bacillus sp. A3 [Goldenkova-Pavlova 2018]
- Q84F88; Bacillus amyloliquefaciens [Sun 2011]
- Q8S9P4 (OsEGL2; cv. Yukihikari, gene OsEGL2); Oryza sativa [Akiyama 2009]
- S6DXG7 (i.e. Malbranchea sulfurea); Malbranchea cinnamomea, Malbranchea cinnamomea S168 [Yang 2014]
- TM_1752 (Q9X274); Thermotoga maritima, Thermotoga maritima DSM 3109 [Khan 2007]
- xynZ (P10478); Acetivibrio thermocellus, Acetivibrio thermocellus DSM 1237 [Jia 2016]

Reaction and mechanism:
- beta-D-glucopyranosyl-(1-3)-beta-D-glucopyranosyl-(1-3)-beta-D-glucopyranosyl-(1-4)-beta-D-glucopyranosyl-(1-3)-beta-D-glucopyranose + 4 H2O = 5 beta-D-glucopyranose (allosteric activation mechanism, feedback inhibition); Bacillus licheniformis [Abel 2003]
- beta-D-glucopyranosyl-(1-3)-beta-D-glucopyranosyl-(1-3)-beta-D-glucopyranosyl-(1-4)-beta-D-glucopyranosyl-(1-3)-beta-D-glucopyranose + 4 H2O = 5 beta-D-glucopyranose (beta-1,3-1,4-glucanase catalyzes strict endo-hydrolysis of the beta-1,4-glycosidic linkage adjacent to a 3-O-substituted glucose residue in the mixed-linked beta-glucans via a double-displacement mechanism); Acetivibrio thermocellus [Zhang 2014]
- beta-D-glucopyranosyl-(1-3)-beta-D-glucopyranosyl-(1-3)-beta-D-glucopyranosyl-(1-4)-beta-D-glucopyranosyl-(1-3)-beta-D-glucopyranose + 4 H2O = 5 beta-D-glucopyranose (mechanism, kinetic model); Bacillus licheniformis [Abel 2001]
- beta-D-glucopyranosyl-(1-3)-beta-D-glucopyranosyl-(1-3)-beta-D-glucopyranosyl-(1-4)-beta-D-glucopyranosyl-(1-3)-beta-D-glucopyranose + 4 H2O = 5 beta-D-glucopyranose (the enzyme might carry out the hydrolysis via retaining mechanism with E113 and E118 serving as the nucleophile and general acid/base, respectively,catalytic mechanism, overview); Paecilomyces sp. 'thermophila', Paecilomyces sp. (in: Eurotiomycetes) [Cheng 2014a]

Natural substrates and products:
- beta-1,3-1,4-glucanase is an endo-beta-glucanase that cleaves the beta-1,4-linkage in the presence of alphabeta-1,3-linkage in mixed-linkage beta-1,3-1,4-glucans; Bacillus sp. (in: Bacteria), Bacillus sp. (in: Bacteria) SJ-10 [Kim 2013]
- beta-1,3-1,4-glucanase strictly cleaves the beta-1,4-D-glucosidic bonds adjacent to beta-1,3-linkages in mixed linked beta-glucans; Paecilomyces sp. 'thermophila' [Jia 2012]
- beta-1,3-1,4-glucanase strictly hydrolyzes beta-1,4-glycosidic linkage adjacent to a 3-O-substituted glucose residue in mixed linked beta-glucans but cannot act on beta-1,4-glucans; Bacillus altitudinis, Bacillus altitudinis YC-9 [Mao 2013]
- beta-1,3-1,4-glucanases or lichenases hydrolyze beta-glucans containing beta-1,3 and beta-1,4 linkages, such as cereal beta-glucans and lichenan; Aspergillus niger, Aspergillus terreus, Trichoderma reesei, Rhizomucor miehei, Rasamsonia emersonii, Malbranchea cinnamomea, Laetiporus sulphureus var. miniatus, Orpinomyces sp. PC-2, Penicillium sp. 'occitanis', Paecilomyces sp. 'thermophila', Rhizopus microsporus var. microsporus, Aspergillus niger US368, Rasamsonia emersonii CBS 841.70, Rhizomucor miehei CAU432, Trichoderma reesei GXC, Penicillium sp. 'occitanis' Pol6, Aspergillus terreus ASKU 10 [Chaari 2019]
- lichenase hydrolyses only beta-1,4-linkages that are adjacent to beta-1,3-linkages in beta-glucans, mainly producing cellobiosyltriose and cellotriosyltetraose; Acetivibrio thermocellus, Acetivibrio thermocellus ZJL4 [Niu 2010]
- lichenases stringently catalyze endohydrolysis of the beta-1,4-glycoside bond adjacent to 3-O-substituted glucose residue in cereal beta-glucans and lichenan; Ruminococcus albus, Bacillus altitudinis, Bacillus amyloliquefaciens, Brevibacillus brevis, Niallia circulans, Bacillus licheniformis, Bacillus velezensis, Bacillus sp. A3, Bacillus sp. N137, Bacillus sp. SJ-10, Bacillus pumilus, Bacillus subtilis, Bacillus tequilensis, Acetivibrio thermocellus, Fibrobacter succinogenes, Paenibacillus barcinonensis, Paenibacillus barengoltzii, Paenibacillus macerans, Paenibacillus polymyxa, Rhodothermus marinus, Bacillus subtilis 168, Ruminococcus albus 8, Niallia circulans ATCC 21367, Bacillus subtilis MA139, Acetivibrio thermocellus F7, Acetivibrio thermocellus ATCC 27405, Fibrobacter succinogenes S85, Bacillus amyloliquefaciens ATCC 23350, Acetivibrio thermocellus DSM 1237, Bacillus tequilensis CGX5-1, Bacillus subtilis SU40, Bacillus altitudinis YC-9, Bacillus amyloliquefaciens ATCC 15841, Acetivibrio thermocellus NBRC 103400, Acetivibrio thermocellus NCIMB 10682, Acetivibrio thermocellus NRRL B-4536, Acetivibrio thermocellus VPI 7372, Brevibacillus brevis ALK36, Bacillus velezensis S2, Bacillus pumilus US570, Bacillus subtilis NCIB 8565, Paenibacillus barcinonensis BP-23, Paenibacillus polymyxa CP7, Rhodothermus marinus ITI378 [Goldenkova-Pavlova 2018]
- reported fungal eta-1,3-1,4-glucanases exhibit strict substrate specificity toward barley beta-glucan, oat beta-glucan and lichenan, of which the structures are all beta-(1,4)-linked glucose interrupted with beta-(1,3)-linkages. beta-1,3-1,4-Glucanases (lichenases) specifically hydrolyze the beta-1,4 glycosidic linkages adjacent to beta-1,3 bonds, yielding disaccharides, trisaccharides and tetrasaccharides as the major products. Enzyme TaGlu34 hydrolyzes barley beta-glucan and lichanan to produce mainly disaccharide and trisaccharide without formation of tetrasaccharide. Production of glucan oligosaccharides from oat bran by TaGlu34; Thermoascus aurantiacus, Thermoascus aurantiacus CAU830 [Yan 2018]
- the enzyme catalyzes the specific hydrolysis of internal beta-1,4-glycosidic bonds adjacent to the 3-O-substituted glucose residues in mixed-linked beta-glucans. The Clostridium thermocellum enzyme exhibits a high specific activity towards barley beta-glucan and lichenan, but is not active towards laminarin, curdlan and cellulosic substrates; Acetivibrio thermocellus, Acetivibrio thermocellus DSM 1237 [Zhang 2014]
- the enzyme hydrolyzes plant cell wall beta-glucans; Bacillus subtilis, Bacillus subtilis 168 [Furtado 2013]
- the enzyme specifically catalyzes the hydrolysis of beta-1,4-glycosidic bonds located prior to beta-1,3-glycosidic linkages in 1,3-1,4-beta-glucan; Paenibacillus sp., Paenibacillus sp. S09 [Cheng 2014b]
- the enzyme specifically cleaves the beta-1,4-glycosidic bonds adjacent to beta-1,3-linkages in polysaccharides such as beta-D-glucan or lichenan; Paecilomyces sp. 'thermophila', Paecilomyces sp. (in: Eurotiomycetes), Paecilomyces sp. (in: Eurotiomycetes) J18 [Cheng 2014a]
- barley beta-glucan + H2O -> ?; Bacillus tequilensis, Bacillus tequilensis CGX5-1, Niallia circulans, Bacillus licheniformis, Bacillus velezensis, Bacillus sp. SJ-10, Bacillus pumilus, Bacillus subtilis, Acetivibrio thermocellus, Paenibacillus barcinonensis, Paenibacillus barengoltzii, Paenibacillus macerans, Bacillus subtilis 168, Niallia circulans ATCC 21367, Bacillus subtilis MA139, Acetivibrio thermocellus F7, Bacillus subtilis SU40, Bacillus velezensis S2, Bacillus pumilus US570, Bacillus subtilis NCIB 8565, Paenibacillus barcinonensis BP-23 [Wang 2014, Goldenkova-Pavlova 2018]
- barley-beta-glucan + H2O -> ?; uncultured microorganism [Kim 2014]
- beta-1,3-1,4-glucan + H2O -> 3-O-cellobiosyl-D-glucose + 3-O-cellotriosyl-D-glucose (beta-1,3-1,4-glucanase can hydrolyse only the beta-1,4-glycosidic bond adjacent to beta-1,3-glycosidic bond in the mixed glycosidic linkages of beta-glucan, but cannot hydrolyse the beta-1,4-glycosidic bond in cellulose); Bacillus sp. (in: Bacteria), Bacillus sp. (in: Bacteria) SJ-10 [Kim 2013]
- beta-1,3-1,4-glucan + H2O -> ?; Acetivibrio thermocellus, Acetivibrio thermocellus DSM 1237 [Luo 2014]
- beta-1,3-1,4-glucan + H2O -> ? (from Hordeum vulgare); Laetiporus sulphureus [Hong 2009]
- beta-glucan + H2O -> ?; Rhodothermus marinus, Acetivibrio thermocellus, Acetivibrio thermocellus ATCC 27405, Acetivibrio thermocellus DSM 1237, Acetivibrio thermocellus NBRC 103400, Acetivibrio thermocellus NCIMB 10682, Acetivibrio thermocellus NRRL B-4536, Acetivibrio thermocellus VPI 7372, Rhodothermus marinus ITI378 [Goldenkova-Pavlova 2018]
- laminarin + H2O -> ?; Zobellia galactanivorans, Rhodothermus marinus, Rhodothermus marinus ITI378 [Labourel 2014, Goldenkova-Pavlova 2018]
- lichenan + H2O -> ?; Acetivibrio thermocellus, Bacillus altitudinis, Bacillus altitudinis YC-9, Bacillus tequilensis, Bacillus tequilensis CGX5-1, uncultured microorganism, Bacillus subtilis, Bacillus subtilis 168, Ruminococcus albus, Bacillus amyloliquefaciens, Brevibacillus brevis, Bacillus licheniformis, Bacillus velezensis, Bacillus sp. A3, Bacillus sp. N137, Bacillus pumilus, Fibrobacter succinogenes, Paenibacillus barcinonensis, Paenibacillus macerans, Rhodothermus marinus, Ruminococcus albus 8, Bacillus subtilis MA139, Acetivibrio thermocellus F7, Acetivibrio thermocellus ATCC 27405, Fibrobacter succinogenes S85, Bacillus amyloliquefaciens ATCC 23350, Acetivibrio thermocellus DSM 1237, Bacillus subtilis SU40, Bacillus amyloliquefaciens ATCC 15841, Acetivibrio thermocellus NBRC 103400, Acetivibrio thermocellus NCIMB 10682, Acetivibrio thermocellus NRRL B-4536, Acetivibrio thermocellus VPI 7372, Brevibacillus brevis ALK36, Bacillus velezensis S2, Bacillus pumilus US570, Paenibacillus barcinonensis BP-23, Rhodothermus marinus ITI378 [Abdeev 2009, Mao 2013, Wang 2014, Kim 2014, Furtado 2013, Goldenkova-Pavlova 2018]
- lichenin + H2O -> ?; Paenibacillus barengoltzii [Goldenkova-Pavlova 2018]
- oat beta-glucan + H2O -> ?; Bacillus tequilensis, Bacillus tequilensis CGX5-1, Bacillus amyloliquefaciens, Paenibacillus barengoltzii, Bacillus amyloliquefaciens ATCC 23350 [Wang 2014, Goldenkova-Pavlova 2018]
- plant beta-glucan + H2O -> ?; Paenibacillus polymyxa, Paenibacillus polymyxa CP7 [Goldenkova-Pavlova 2018]

Substrates and products:
- activity against 1% carboxymethylcellulose is not observed; Bacillus licheniformis, Bacillus licheniformis EGW039 / CGMCC 0635 [Teng 2006]
- also active with laminarin, poor activity with Avicel, rice straw, and xylan, no activity with 4-nitrophenyl-beta-D-hexoside derivatives, substrate specificity, overview; Laetiporus sulphureus [Hong 2009]
- beta-1,3-1,4-glucanases or lichenases are enzymes that in a strictly specific manner hydrolyze beta-glucans of many cereal species and lichens containing beta-1,3 and beta-1,4 bonds; Ruminococcus albus, Bacillus altitudinis, Bacillus amyloliquefaciens, Brevibacillus brevis, Niallia circulans, Bacillus licheniformis, Bacillus velezensis, Bacillus sp. A3, Bacillus sp. N137, Bacillus sp. SJ-10, Bacillus pumilus, Bacillus subtilis, Bacillus tequilensis, Acetivibrio thermocellus, Fibrobacter succinogenes, Paenibacillus barcinonensis, Paenibacillus barengoltzii, Paenibacillus macerans, Paenibacillus polymyxa, Rhodothermus marinus, Bacillus subtilis 168, Ruminococcus albus 8, Niallia circulans ATCC 21367, Bacillus subtilis MA139, Acetivibrio thermocellus F7, Acetivibrio thermocellus ATCC 27405, Fibrobacter succinogenes S85, Bacillus amyloliquefaciens ATCC 23350, Acetivibrio thermocellus DSM 1237, Bacillus tequilensis CGX5-1, Bacillus subtilis SU40, Bacillus altitudinis YC-9, Bacillus amyloliquefaciens ATCC 15841, Acetivibrio thermocellus NBRC 103400, Acetivibrio thermocellus NCIMB 10682, Acetivibrio thermocellus NRRL B-4536, Acetivibrio thermocellus VPI 7372, Brevibacillus brevis ALK36, Bacillus pumilus US570, Bacillus subtilis NCIB 8565, Paenibacillus barcinonensis BP-23, Paenibacillus polymyxa CP7, Rhodothermus marinus ITI378 [Goldenkova-Pavlova 2018]
- beta-glucanase does not act toward avicel, carboxymethylcellulose, cellulose, filter paper, beta-1,3-glucan, hydroxyethyl-cellulose, laminarin, starch, pullulan, birchwood xylan, locust bean gum, cellobiose, and xylobiose. No activity for p-nitrophenyl-beta-D-glucopyranoside, p-nitrophenyl-beta-D-xylopyranoside, p-nitrophenyl-beta-D-fucopyranoside, p-nitrophenyl-beta-D-galactopyranoside, and p-nitrophenyl-beta-D-mannopyranoside; Paecilomyces sp. (in: Eurotiomycetes), Paecilomyces sp. (in: Eurotiomycetes) J18 [Yang 2008]
- carboxymethylcellulose and arabinoxylan are no substrates; Streptococcus equinus, Clostridium perfringens [Beckmann 2006]
- carboxymethylcellulose and starch are no substrates; Bacteroides ovatus [Beckmann 2006]
- carboxymethylcellulose, arabinoxylan, laminarin, and starch are no substrates; Enterococcus faecium [Beckmann 2006]
- does not display any activity on crystalline cellulose or laminarin; Thermotoga maritima, Thermotoga maritima MSB8 / DSM 3109 / ATCC 43589 [Abdul Sattar Khan 2007]
- does not hydrolyze carboxymethyl-cellulose or avicel cellulose; Aspergillus niger, Aspergillus niger A-25 [Chen 2006]
- does not hydrolyze laminaripentaose and cellopentaose; Synechocystis sp. PCC 6803 [Fukamizo 2008]
- enzyme NFEg16A does not show clear activity against nature product of laminarin and carboxymethylcellulose-Na, but shows activity on barley beta-glucan, which might indicate that it is a true beta-1,3-1,4-glucanase (EC 3.2.1.73); uncultured Paecilomyces [Ali 2019]
- enzyme displays low activity on avicel, cellobiose, filter paper, p-nitrophenyl beta-D-cellobioside, and p-nitrophenyl beta-D-glucoside, and no activity against microcrystalline cellulose or salicin; Bacillus velezensis [Niu 2016a]
- enzyme exhibits strict specificity for beta-1,3-1,4-D-glucans; Bacillus licheniformis, Bacillus licheniformis GZ-2 [Gao 2016]
- enzyme hydrolyzes mixed-linked beta-1,3-1,4-glucans and chitosan as well as carboxymethyl cellulose, showing activities of EC 3.2.1.6 and EC 3.2.1.74; Paenibacillus sp. [Na 2015]
- enzyme substrate specificity, overview. No activity with laminarin, carboxymethyl cellulose, xylan and soluble starch; Paenibacillus sp., Paenibacillus sp. S09 [Cheng 2014b]
- native and recombinant enzymes are both inactive on laminarin, cellulose, xylan, or mannan; Bacillus altitudinis, Bacillus altitudinis YC-9 [Mao 2013]
- no activitiy using beta-1,3-glucan, laminarin, or Avicel as substrates; uncultured microorganism [Chang 2011]
- no activity against beta-1,4- or beta-1,3 homopolymers of gluco- or manno-configured polysaccharides; Acetivibrio thermocellus [Taylor 2005]
- no activity against carboxymethylcellulose, xylan, laminarin, dextrin; Bacillus subtilis, Bacillus subtilis GN156 [Apiraksakorn 2008]
- no activity on cellulose; Bacillus licheniformis, Bacillus licheniformis EGW039 / CGMCC 0635 [Teng 2007]
- no activity towards avicel, laminarin, gum arabic, p-nitrophenyl glucoside, and p-nitrophenyl xylopyranoside; Thermomonospora sp. [Anish 2007]
- no activity towards other tested polysaccharides including laminarin, CMC, birchwood xylan, pullulan, soluble starch and locust bean gum, and 4-nitrophenyl derivates such as 4-nitrophenyl-beta-xylopyranoside, 4-nitrophenyl-beta-galactopyranoside, 4-nitrophenyl alpha-galactopyranoside, 4-nitrophenyl beta-glucopyranoside and 4-nitrophenyl-alpha-glucopyranoside; Thermoascus aurantiacus, Thermoascus aurantiacus CAU830 [Yan 2018]
- no activity with carboxymethyl cellulose and laminarin, isozymes EG1 and EG2 exhibit no activity for pure beta-1,3 bond and for pure beta-1,4 glucan forms; Bacillus licheniformis, Bacillus licheniformis UEB CF [Chaari 2012]
- no activity with carboxymethyl cellulose, laminarin, xylan, scleroglucan, and starch, substrate specificity, overview. The enzyme is inactive toward alpha-1,4, alpha-1,6, beta-1,4 and beta-1,6 linkages; Penicillium sp. 'occitanis', Penicillium sp. 'occitanis' Pol6 [Chaari 2014]
- no activity with carboxymethyl cellulose, xylan, laminarin, and soluble starch, substrate specificity, overview; Bacillus tequilensis, Bacillus tequilensis CGX5-1 [Wang 2014]
- no activity with crystalline cellulose, carbocymethyl cellulose, Avicel, curdlan, starch, pustulan, birchwood xylan or laminarin; Thermotoga maritima, Thermotoga maritima DSM 3109 [Khan 2007]
- no activity with pachyman, laminarin, starch, carboxymethyl cellulose, Avicel, and xylan; Neocallimastix patriciarum, Neocallimastix patriciarum J11 [Hung 2012]
- no detectable hydrolysis activity is observed towards xylan, pullulan, soluble starch, carboxymethyl cellulose, and artificially synthesized 4-nitrophenyl-glycosides; Paenibacillus barengoltzii, Paenibacillus barengoltzii CAU904 [Zhang 2017]
- no hydrolysis of carboxymethylcellulose; Fibrobacter succinogenes, Bacillus sp. (in: Bacteria), Bacillus pumilus, Orpinomyces sp., Oryza sativa [Erfle 1988, Borriss 1981a, Suzuki 1976, Chen 1997, Akiyama 1998]
- no hydrolysis of carboxymethylpachyman; Fibrobacter succinogenes, Bacillus sp. (in: Bacteria) [Erfle 1988, Borriss 1981a]
- no hydrolysis of laminaran; Bacillus pumilus [Suzuki 1976]
- no hydrolysis of laminarin; Fibrobacter succinogenes, Orpinomyces sp., Oryza sativa, Triticum aestivum [Erfle 1988, Chen 1997, Akiyama 1998, Lai 1993]
- no hydrolysis of pustulan; Orpinomyces sp., Triticum aestivum [Chen 1997, Lai 1993]
- no hydrolysis of starch; Fibrobacter succinogenes [Erfle 1988]
- no hydrolysis of xylan; Fibrobacter succinogenes, Orpinomyces sp. [Erfle 1988, Chen 1997]
- no substrate: carboxymethyl cellulose, xylan from birch, soluble starch; Bacillus amyloliquefaciens, Acetivibrio thermocellus [Sun 2011]
- no substrate: cellobiose; Bacillus subtilis, Bacillus subtilis A8-8 [Jung 2010]
- no substrates: laminarin and carboxymethylcellulose; Bacillus pumilus [Elgharbi 2017]
- poor substrates: laminarin, oat spelt xylan. No substrate: avicel; Bispora sp. [Luo 2010]
- purified recombinant EGL1 protein hydrolyzes beta-1,3/1,4-glucans, but not beta-1,3/1,6-linked or beta-1,3-linked glucopolysaccharides, e.g. laminarin from Laminaria digitata or Eisenia bicyclis, or curdlan from Alcaligenes faecalis, nor carboxymethylcellulose; Oryza sativa Japonica Group [Akiyama 2009]
- purified recombinant EGL2 protein hydrolyzes beta-1,3/1,4-glucans, but not beta-1,3/1,6-linked or beta-1,3-linked glucopolysaccharides, e.g. laminarin from Laminaria digitata or Eisenia bicyclis, or curdlan from Alcaligenes faecalis, nor carboxymethylcellulose; Oryza sativa [Akiyama 2009]
- strictly specific for beta-1,3-1,4-glucans. No substrates are: Avicel, carboxymethyl-cellulose, cellulose, filter paper, beta-1,3-glucan, laminarin, and birchwood xylan; Paecilomyces sp. 'thermophila' [Hua 2010]

References:
[Erfle 1988] Erfle, J.D.; Teather, R.M.; Wood, P.J.; Irvin, J.E. Purification and properties of a 1,3-1,4-beta-D-glucanase (lichenase, 1,3-1,4-beta-D-glucan 4-glucanohydrolase, EC 3.2.1.73) from Bacteroides succinogenes cloned in Escherichia coli (1988), Biochem. J., 255, 833-841.
[Borriss 1981a] Borriss, R. Purification and characterization of an extracellular beta-glucanase from Bacillus IMET B 376 (1981), Z. Allg. Mikrobiol., 21, 7-17.
[Suzuki 1976] Suzuki, H.; Kaneko, T. Degradation of barley glucan and lichenan by a Bacillus pumilus enzyme (1976), Agric. Biol. Chem., 40, 577-586.
[Chen 1997] Chen, H.; Li, X.L.; Ljungdahl, L.G. Sequencing of a 1,3-1,4-beta-D-glucanase (lichenase) from the anaerobic fungus Orpinomyces strain PC-2: properties of the enzyme expressed in Escherichia coli and evidence that the gene has a bacterial origin (1997), J. Bacteriol., 179, 6028-6034.
[Akiyama 1998] Akiyama, T.; Kaku, H.; Shibuya, N. Purification, characterization and NH2-terminal sequencing of an endo-(1->3,1->4)-beta-glucanase from rice (Oryza sativa L.) bran (1998), Plant Sci., 134, 3-10.
[Lai 1993] Lai, D.M.L.; Hoj, P.B.; Fincher, G.B. Purification and characterization of (1->3,1->4)-beta-glucan endohydrolases from germinated wheat (Triticum aestivum) (1993), Plant Mol. Biol., 22, 847-859.
[Abel 2001] Abel, M.; Planas, A.; Christensen, U. Presteady-state kinetics of Bacillus 1,3-1,4-beta-glucanase: binding and hydrolysis of a 4-methylumbelliferyl trisaccharide substrate (2001), Biochem. J., 357, 195-202.
[Abel 2003] Abel, M.; Iversen, K.; Planas, A.; Christensen, U. Pre-steady-state kinetics of Bacillus licheniformis 1,3-1,4-beta-glucanase: evidence for a regulatory binding site (2003), Biochem. J., 371, 997-1003.
[Taylor 2005] Taylor, E.J.; Goyal, A.; Guerreiro, C.I.; Prates, J.A.; Money, V.A.; Ferry, N.; Morland, C.; Planas, A.; Macdonald, J.A.; Stick, R.V.; Gilbert, H.J.; Fontes, C.M.; Davies, G.J. How family 26 glycoside hydrolases orchestrate catalysis on different polysaccharides: structure and activity of a Clostridium thermocellum lichenase, CtLic26A (2005), J. Biol. Chem., 280, 32761-32767.
[Teng 2006] Teng, D.; Wang, J.H.; Fan, Y.; Yang, Y.L.; Tian, Z.G.; Luo, J.; Yang, G.P.; Zhang, F. Cloning of beta-1,3-1,4-glucanase gene from Bacillus licheniformis EGW039 (CGMCC 0635) and its expression in Escherichia coli BL21 (DE3) (2006), Appl. Microbiol. Biotechnol., 72, 705-712.
[Teng 2007] Teng, D.; Fan, Y.; Yang, Y.L.; Tian, Z.G.; Luo, J.; Wang, J.H. Codon optimization of Bacillus licheniformis beta-1,3-1,4-glucanase gene and its expression in Pichia pastoris (2007), Appl. Microbiol. Biotechnol., 74, 1074-1083.
[Liu 2007] Liu, J.R.; Yu, B.; Zhao, X.; Cheng, K.J. Coexpression of rumen microbial beta-glucanase and xylanase genes in Lactobacillus reuteri (2007), Appl. Microbiol. Biotechnol., 77, 117-124.
[Anish 2007] Anish, R.; Rao, M. Biochemical characterization of a novel beta-1-3, 1-4 glucan 4-glucanohydrolase from Thermomonospora sp. having a single active site for lichenan and xylan (2007), Biochimie, 89, 1489-1497.
[Abdul Sattar Khan 2007] Abdul Sattar Khan, M.; Akbar, M.; Kitaoka, M.; Hayashi, K. A unique thermostable lichenase from Thermotoga maritima MSB8 with divergent substrate specificity (2007), Indian J. Biotechnol., 6, 315-320.
[Beckmann 2006] Beckmann, L.; Simon, O.; Vahjen, W. Isolation and identification of mixed linked beta-glucan degrading bacteria in the intestine of broiler chickens and partial characterization of respective 1,3-1,4-beta-glucanase activities (2006), J. Basic Microbiol., 46, 175-185.
[Chen 2006] Chen, H.; Yan, X.; Liu, X.; Wang, M.; Huang, H.; Jia, X.; Wang, J. Purification and characterization of novel bifunctional xylanase, XynIII, isolated from Aspergillus niger A-25 (2006), J. Microbiol. Biotechnol., 16, 1132-1138.
[Yaish 2006] Yaish, M.W.; Doxey, A.C.; McConkey, B.J.; Moffatt, B.A.; Griffith, M. Cold-active winter rye glucanases with ice-binding capacity (2006), Plant Physiol., 141, 1459-1472.
[Tsai 2008a] Tsai, L.C.; Huang, H.C.; Hsiao, C.H.; Chiang, Y.N.; Shyur, L.F.; Lin, Y.S.; Lee, S.H. Mutational and structural studies of the active-site residues in truncated Fibrobacter succinogenes1,3-1,4-beta-D-glucanase (2008), Acta Crystallogr. Sect. D, 64, 1259-1266.
[Apiraksakorn 2008] Apiraksakorn, J.; Nitisinprasert, S.; Levin, R.E. Grass degrading beta-1,3-1,4-D-glucanases from Bacillus subtilis GN156: purification and characterization of glucanase J1 and pJ2 possessing extremely acidic pI (2008), Appl. Biochem. Biotechnol., 149, 53-66.
[Fukamizo 2008] Fukamizo, T.; Hayashi, K.; Tamoi, M.; Fujimura, Y.; Kurotaki, H.; Kulminskaya, A.; Kitaoka, M. Enzymatic hydrolysis of 1,3-1,4-beta-glucosyl oligosaccharides by 1,3-1,4-beta-glucanase from Synechocystis PCC6803: a comparison with assays using polymer and chromophoric oligosaccharide substrates (2008), Arch. Biochem. Biophys., 478, 187-194.
[Lin 2009] Lin, Y.S.; Tsai, L.C.; Lee, S.H.; Yuan, H.S.; Shyur, L.F. Structural and catalytic roles of residues located in beta13 strand and the following beta - turn loop in Fibrobacter succinogenes 1,3-1,4-beta-D-glucanase (2009), Biochim. Biophys. Acta, 1790, 231-239.
[Yang 2008] Yang, S.; Qiaojuan, Y.; Jiang, Z.; Fan, G.; Wang, L. Biochemical characterization of a novel thermostable beta-1,3-1,4-glucanase (lichenase) from Paecilomyces thermophila (2008), J. Agric. Food Chem., 56, 5345-5351.
[Luo 2010] Luo, H.; Yang, J.; Yang, P.; Li, J.; Huang, H.; Shi, P.; Bai, Y.; Wang, Y.; Fan, Y.; Yao, B. Gene cloning and expression of a new acidic family 7 endo-beta-1,3-1,4-glucanase from the acidophilic fungus Bispora sp. MEY-1 (2010), Appl. Microbiol. Biotechnol., 85, 1015-1023.
[Niu 2010] Niu, D.; Zhou, X.X.; Yuan, T.Y.; Lin, Z.W.; Ruan, H.; Li, W.F. Effect of the C-terminal domains and terminal residues of catalytic domain on enzymatic activity and thermostability of lichenase from Clostridium thermocellum (2010), Biotechnol. Lett., 32, 963-967.
[Abdeev 2009] Abdeev, R.M.; Abdeeva, I.A.; Bruskin, S.S.; Musiychuk, K.A.; Goldenkova-Pavlova, I.V.; Piruzian, E.S. Bacterial thermostable beta-glucanases as a tool for plant functional genomics (2009), Gene, 436, 81-89.
[Hong 2009] Hong, M.R.; Kim, Y.S.; Joo, A.R.; Lee, J.K.; Kim, Y.S.; Oh, D.K. Purification and characterization of a thermostable beta-1,3-1,4-glucanase from Laetiporus sulphureus var. miniatus (2009), J. Microbiol. Biotechnol., 19, 818-822.
[Akiyama 2009] Akiyama, T.; Jin, S.; Yoshida, M.; Hoshino, T.; Opassiri, R.; Ketudat Cairns, J.R. Expression of an endo-(1,3;1,4)-beta-glucanase in response to wounding, methyl jasmonate, abscisic acid and ethephon in rice seedlings (2009), J. Plant Physiol., 166, 1814-1825.
[Hua 2010] Hua, C.; Yan, Q.; Jiang, Z.; Li, Y.; Katrolia, P. High-level expression of a specific beta-1,3-1,4-glucanase from the thermophilic fungus Paecilomyces thermophila in Pichia pastoris (2010), Appl. Microbiol. Biotechnol., 88, 509-518.
[Huang 2012] Huang, J.W.; Cheng, Y.S.; Ko, T.P.; Lin, C.Y.; Lai, H.L.; Chen, C.C.; Ma, Y.; Zheng, Y.; Huang, C.H.; Zou, P.; Liu, J.R.; Guo, R.T. Rational design to improve thermostability and specific activity of the truncated Fibrobacter succinogenes 1,3-1,4-beta-D-glucanase (2012), Appl. Microbiol. Biotechnol., 94, 111-121.
[Tsai 2011] Tsai, L.C.; Hsiao, C.H.; Liu, W.Y.; Yin, L.M.; Shyur, L.F. Structural basis for the inhibition of 1,3-1,4-beta-D-glucanase by noncompetitive calcium ion and competitive Tris inhibitors (2011), Biochem. Biophys. Res. Commun., 407, 593-598.
[Sun 2011] Sun, J.; Wang, H.; Lv, W.; Ma, C.; Lou, Z.; Dai, Y. Construction and characterization of a fusion beta-1,3-1,4-glucanase to improve hydrolytic activity and thermostability (2011), Biotechnol. Lett., 33, 2193-2199.
[Jung 2010] Jung, Y.J.; Lee, Y.S.; Park, I.H.; Chandra, M.S.; Kim, K.K.; Choi, Y.L. Molecular cloning, purification and characterization of thermostable beta-1,3-1,4 glucanase from Bacillus subtilis A8-8 (2010), Indian J. Biochem. Biophys., 47, 203-210.
[Chen 2010] Chen, J.; Tsai, L.; Huang, H.; Shyur, L. Structural and catalytic roles of amino acid residues located at substrate-binding pocket in Fibrobacter succinogenes 1,3-1,4-beta-D-glucanase (2010), Proteins Struct. Funct. Bioinform., 78, 2820-2830.
[Chang 2011] Chang, L.; Ding, M.; Bao, L.; Chen, Y.; Zhou, J.; Lu, H. Characterization of a bifunctional xylanase/endoglucanase from yak rumen microorganisms (2011), Appl. Microbiol. Biotechnol., 90, 1933-1942.
[Zhang 2014] Zhang, L.; Zhao, P.; Chen, C.C.; Huang, C.H.; Ko, T.P.; Zheng, Y.; Guo, R.T. Preliminary X-ray diffraction analysis of a thermophilic beta-1,3-1,4-glucanase from Clostridium thermocellum (2014), Acta Crystallogr. Sect. F, 70, 946-948.
[Mao 2013] Mao, S.; Lu, Z.; Zhang, C.; Lu, F.; Bie, X. Purification, characterization, and heterologous expression of a thermostable beta-1,3-1,4-glucanase from Bacillus altitudinis YC-9 (2013), Appl. Biochem. Biotechnol., 169, 960-975.
[Luo 2014] Luo, Z.; Gao, Q.; Li, X.; Bao, J. Cloning of LicB from Clostridium thermocellum and its efficient secretive expression of thermostable beta-1,3-1,4-glucanase (2014), Appl. Biochem. Biotechnol., 173, 562-570.
[Wang 2014] Wang, J.; Niu, C.; Liu, X.; Chen, X.; Li, Q. Characterization of a new 1,3-1,4-beta-glucanase gene from Bacillus tequilensis CGX5-1 (2014), Appl. Biochem. Biotechnol., 173, 826-837.
[Hung 2012] Hung, Y.L.; Chen, H.J.; Liu, J.C.; Chen, Y.C. Catalytic efficiency diversification of duplicate beta-1,3-1,4-glucanases from Neocallimastix patriciarum J11 (2012), Appl. Environ. Microbiol., 78, 4294-4300.
[Cheng 2014a] Cheng, Y.S.; Huang, C.H.; Chen, C.C.; Huang, T.Y.; Ko, T.P.; Huang, J.W.; Wu, T.H.; Liu, J.R.; Guo, R.T. Structural and mutagenetic analyses of a 1,3-1,4-beta-glucanase from Paecilomyces thermophila (2014), Biochim. Biophys. Acta, 1844, 366-373.
[Masilamani 2013] Masilamani, R.; Sharma, O.P.; Muthuvel, S.K.; Natarajan, S. Cloning, expression of beta-1,3-1,4 glucanase from Bacillus subtilis SU40 and the effect of calcium ion on the stability of recombinant enzyme: in vitro and in silico analysis (2013), Bioinformation, 9, 958-962.
[Kim 2013] Kim, Y.R.; Kim, E.Y.; Lee, J.M.; Kim, J.K.; Kong, I.S. Characterisation of a novel Bacillus sp. SJ-10 beta-1,3-1,4-glucanase isolated from jeotgal, a traditional Korean fermented fish (2013), Bioprocess Biosyst. Eng., 36, 721-727.
[Cheng 2014b] Cheng, R.; Xu, L.; Wang, S.; Wang, Y.; Zhang, J. Recombinant expression and characterization of an acid-, alkali- and salt-tolerant beta-1,3-1,4-glucanase from Paenibacillus sp. S09 (2014), Biotechnol. Lett., 36, 797-803.
[Na 2015] Na, H.B.; Jung, W.K.; Jeong, Y.S.; Kim, H.J.; Kim, S.K.; Kim, J.; Yun, H.D.; Lee, J.K.; Kim, H. Characterization of a GH family 8 beta-1,3-1,4-glucanase with distinctive broad substrate specificity from Paenibacillus sp. X4 (2015), Biotechnol. Lett., 37, 643-655.
[Tang 2012] Tang, Y.; Yang, S.; Yan, Q.; Zhou, P.; Cui, J.; Jiang, Z. Purification and characterization of a novel beta-1,3-1,4-glucanase (lichenase) from thermophilic Rhizomucor miehei with high specific activity and its gene sequence (2012), J. Agric. Food Chem., 60, 2354-2361.
[Labourel 2014] Labourel, A.; Jam, M.; Jeudy, A.; Hehemann, J.H.; Czjzek, M.; Michel, G. The beta-glucanase ZgLamA from Zobellia galactanivorans evolved a bent active site adapted for efficient degradation of algal laminarin (2014), J. Biol. Chem., 289, 2027-2042.
[Jia 2012] Jia, H.; Li, Y.; Liu, Y.; Yan, Q.; Yang, S.; Jiang, Z. Engineering a thermostable beta-1,3-1,4-glucanase from Paecilomyces thermophila to improve catalytic efficiency at acidic pH (2012), J. Biotechnol., 159, 50-55.
[Yang 2014] Yang, S.; Xiong, H.; Yan, Q.; Yang, H.; Jiang, Z. Purification and characterization of a novel alkaline beta-1,3-1,4-glucanase (lichenase) from thermophilic fungus Malbranchea cinnamomea (2014), J. Ind. Microbiol. Biotechnol., 41, 1487-1495.
[Kim 2014] Kim, S.Y.; Oh, D.B.; Kwon, O. Characterization of a lichenase isolated from soil metagenome (2014), J. Microbiol. Biotechnol., 24, 1699-1706.
[Chaari 2012] Chaari, F.; Bhiri, F.; Blibech, M.; Maktouf, S.; Ellouz-Chaabouni, S.; Ellouz-Ghorbel, R. Potential application of two thermostable lichenases from a newly isolated Bacillus licheniformis UEB CF: purification and characterization (2012), Process Biochem., 47, 509-516.
[Chaari 2014] Chaari, F.; Belghith-Fendri, L.; Blibech, M.; Driss, D.; Ellouzi, S.; Sameh, M.; Ellouz-Chaabouni, S. Biochemical characterization of a lichenase from Penicillium occitanis Pol6 and its potential application in the brewing industry (2014), Process Biochem., 49, 1040-1046.
[Furtado 2013] Furtado, G.; Ribeiro, L.; Lourenzoni, M.; Ward, R. A designed bifunctional laccase/beta-1,3-1,4-glucanase enzyme shows synergistic sugar release from milled sugarcane bagasse (2013), Protein Eng. Des. Sel., 26, 15-23.
[Jia 2016] Jia, L.; Budinova, G.; Takasugi, Y.; Noda, S.; Tanaka, T.; Ichinose, H.; Goto, M.; Kamiya, N. Synergistic degradation of arabinoxylan by free and immobilized xylanases and arabinofuranosidase (2016), Biochem. Eng. J., 114, 268-275.
[Chen 2015] Chen, C.C.; Huang, J.W.; Zhao, P.; Ko, T.P.; Huang, C.H.; Chan, H.C.; Huang, Z.; Liu, W.; Cheng, Y.S.; Liu, J.R.; Guo, R.T. Structural analyses and yeast production of the beta-1,3-1,4-glucanase catalytic module encoded by the licB gene of Clostridium thermocellum (2015), Enzyme Microb. Technol., 71, 1-7.
[Yang 2015] Yang, S.; Xiong, H.; Yang, H.; Yan, Q.; Jiang, Z. High-level production of beta-1,3-1,4-glucanase by Rhizomucor miehei under solid-state fermentation and its potential application in the brewing industry (2015), J. Appl. Microbiol., 118, 84-91.
[Mao 2016a] Mao, S.; Gao, P.; Lu, Z.; Lu, F.; Zhang, C.; Zhao, H.; Bie, X. Engineering of a thermostable beta-1,3-1,4-glucanase from Bacillus altitudinis YC-9 to improve its catalytic efficiency (2016), J. Sci. Food Agric., 96, 109-115.
[Han 2017] Han, N.; Na, C.; Chai, Y.; Chen, J.; Zhang, Z.; Bai, B.; Bian, H.; Zhang, Y.; Zhu, M. Over-expression of (1,3;1,4)-beta-D-glucanase isoenzyme EII gene results in decreased (1,3;1,4)-beta-D-glucan content and increased starch level in barley grains (2017), J. Sci. Food Agric., 97, 122-127.
[Gao 2016] Gao, Z. Purification and characterization of a novel lichenase from Bacillus licheniformis GZ-2 (2016), Biotechnol. Appl. Biochem., 63, 249-256 .
[Cho 2018] Cho, H.J.; Jang, W.J.; Moon, S.Y.; Lee, J.M.; Kim, J.H.; Han, H.S.; Kim, K.W.; Lee, B.J.; Kong, I.S. Immobilization of beta-1,3-1,4-glucanase from Bacillus sp. on porous silica for production of beta-glucooligosaccharides (2018), Enzyme Microb. Technol., 110, 30-37 .
[Zhang 2017] Zhang, B.; Liu, Y.; Yang, H.; Yan, Q.; Yang, S.; Jiang, Z.Q.; Li, S. Biochemical properties and application of a novel beta-1,3-1,4-glucanase from Paenibacillus barengoltzii (2017), Food Chem., 234, 68-75 .
[Lee 2017b] Lee, J.M.; Moon, S.Y.; Kim, Y.R.; Kim, K.W.; Lee, B.J.; Kong, I.S. Improvement of thermostability and halostability of endo-1,3-1,4-glucanase by substituting hydrophobic residue for Lys (2017), Int. J. Biol. Macromol., 94, 594-602 .
[Elgharbi 2017] Elgharbi, F.; Ben Hlima, H.; Ameri, R.; Bejar, S.; Hmida-Sayari, A. A trimeric and thermostable lichenase from B. pumilus US570 strain Biochemical and molecular characterization (2017), Int. J. Biol. Macromol., 95, 273-280 .
[Niu 2016a] Niu, Q.; Zhang, G.; Zhang, L.; Ma, Y.; Shi, Q.; Fu, W. Purification and characterization of a thermophilic 1,3-1,4-beta-glucanase from Bacillus methylotrophicus S2 isolated from booklice (2016), J. Biosci. Bioeng., 121, 503-508 .
[Mao 2016b] Mao, S.; Gao, P.; Lu, Z.; Lu, F.; Zhang, C.; Zhao, H.; Bie, X. Engineering of a thermostable beta-1,3-1,4-glucanase from Bacillus altitudinis YC-9 to improve its catalytic efficiency (2016), J. Sci. Food Agric., 96, 109-115 .
[Khan 2007] Khan, M.; Akbar, M.; Kitaoka, M.; Hayashi, K. A unique thermostable lichenase from Thermotoga maritima MSB8 with divergent substrate specificity (2007), Indian J. Biotechnol., 6, 315-320 .
[Goldenkova-Pavlova 2018] Goldenkova-Pavlova, I.V.; Tyurin, A.A.; Mustafaev, O.N. The features that distinguish lichenases from other polysaccharide-hydrolyzing enzymes and the relevance of lichenases for biotechnological applications (2018), Appl. Microbiol. Biotechnol., 102, 3951-3965 .
[Yan 2018] Yan, Q.; Yang, H.; Jiang, Z.; Liu, E.; Yang, S. A novel thermostable beta-1,3-1,4-glucanase from Thermoascus aurantiacus and its application in oligosaccharide production from oat bran (2018), Carbohydr. Res., 469, 31-37 .
[Ali 2019] Ali, B.; Yi, Z.; Fang, Y.; Chen, L.; He, K.; Liu, D.; Luo, H.; Zhao, D.; Zheng, J.; He, H.; Jin, Y.; Zhao, H. Characterization of a fungal thermostable endoglucanase from Chinese Nong-flavor daqu by metatranscriptomic method (2019), Int. J. Biol. Macromol., 121, 183-190 .
[Chaari 2019] Chaari, F.; Chaabouni, S.E. Fungal beta-1,3-1,4-glucanases production, proprieties and biotechnological applications (2019), J. Sci. Food. Agric., 99, 2657-2664 .